One subsystem of iEC1349_Crooks, a genome-scale metabolic model of Escherichia coli ATCC 8739: 227 reactions and 179 genes (part 1 of 2).
The model file names no subsystems; reactions are grouped by the subsystem or pathway that their identifiers have in BiGG, VMH, KEGG or MetaCyc, so a group may be only a fragment of its pathway.

1. Acyl-carrier protein synthase, EC 2.7.8.7
   Apoprotein + CoA → Acyl carrier protein + H+ + Adenosine 3',5'-bisphosphate  (cytosol)
   Genes: ECOLC_RS01285 or acpS [ECOLC_RS05990]
   MetaNetX MNXR95403

2. 4-amino-4-deoxychorismate synthase, EC 2.6.1.85
   Chorismate + L-Glutamine → 4-amino-4-deoxychorismate + L-Glutamate  (cytosol)
   Genes: ECOLC_RS01865 and pabB [ECOLC_RS09795]
   Rhea 11672, 11675; KEGG R01716; MetaNetX MNXR95440

3. 4-aminobenzoate synthase, EC 4.1.3.38
   4-amino-4-deoxychorismate → 4-Aminobenzoate + H+ + Pyruvate  (cytosol)
   Genes: ECOLC_RS13440
   Rhea 16201, 16203; KEGG R05553; MetaNetX MNXR95436

4. Dihydropteroate synthase, EC 2.5.1.15
   4-Aminobenzoate + 6-hydroxymethyl-dihydropterin pyrophosphate → Dihydropteroate + Diphosphate  (cytosol)
   Genes: ECOLC_RS02775
   Rhea 19950, 19949; KEGG R03067; MetaNetX MNXR140085

5. Dihydrofolate synthase, EC 6.3.2.12, 6.3.2.17
   ATP + Dihydropteroate + L-Glutamate → ADP + 7,8-Dihydrofolate + H+ + Phosphate  (cytosol)
   Genes: ECOLC_RS07185
   Rhea 23585, 23587; KEGG R02237; MetaNetX MNXR140043

6. Dihydrofolate reductase, EC 1.5.1.3
   7,8-Dihydrofolate + H+ + NADPH ⇌ NADP+ + 5,6,7,8-Tetrahydrofolate  (cytosol)
   Genes: ECOLC_RS10870 or folA [ECOLC_RS19360]
   Rhea 15010, 15009; KEGG R00939; MetaNetX MNXR97401

7. 1-deoxy-D-xylulose 5-phosphate synthase, EC 2.2.1.7
   Glyceraldehyde 3-phosphate + H+ + Pyruvate → CO2 + 1-deoxy-D-xylulose 5-phosphate  (cytosol)
   Genes: ECOLC_RS17265
   Rhea 12605, 12607; KEGG R05636; MetaNetX MNXR97831

8. 1-deoxy-D-xylulose reductoisomerase, EC 1.1.1.267
   1-deoxy-D-xylulose 5-phosphate + H+ + NADPH → 2-C-methyl-D-erythritol 4-phosphate + NADP+  (cytosol)
   Genes: ECOLC_RS18740
   Rhea 13720, 13717; KEGG R05688; MetaNetX MNXR97830

9. 2-C-methyl-D-erythritol 4-phosphate cytidylyltransferase, EC 2.7.7.60
   2-C-methyl-D-erythritol 4-phosphate + CTP + H+ → 4-(cytidine 5'-diphospho)-2-C-methyl-D-erythritol + Diphosphate  (cytosol)
   Genes: ECOLC_RS05150
   Rhea 13430, 13429; KEGG R05633; MetaNetX MNXR96807

10. 4-(cytidine 5'-diphospho)-2-C-methyl-D-erythritol kinase, EC 2.7.1.148
   4-(cytidine 5'-diphospho)-2-C-methyl-D-erythritol + ATP → 2-phospho-4-(cytidine 5'-diphospho)-2-C-methyl-D-erythritol + ADP + H+  (cytosol)
   Genes: ECOLC_RS12965
   Rhea 18437, 18440; KEGG R05634; MetaNetX MNXR96558

11. 2-C-methyl-D-erythritol 2,4-cyclodiphosphate synthase, EC 4.6.1.12
   2-phospho-4-(cytidine 5'-diphospho)-2-C-methyl-D-erythritol → 2-C-methyl-D-erythritol 2,4-cyclodiphosphate + CMP  (cytosol)
   Genes: ECOLC_RS05155
   Rhea 23864, 23867; KEGG R05637; MetaNetX MNXR101424

12. 2C-methyl-D-erythritol 2,4 cyclodiphosphate dehydratase
   2-C-methyl-D-erythritol 2,4-cyclodiphosphate + NADH → 1-hydroxy-2-methyl-2-(E)-butenyl 4-diphosphate + H2O + NAD+  (cytosol)
   Genes: ECOLC_RS06245
   MetaNetX MNXR101448

13. 1-hydroxy-2-methyl-2-(E)-butenyl 4-diphosphate reductase (dmpp), EC 1.17.1.2
   1-hydroxy-2-methyl-2-(E)-butenyl 4-diphosphate + H+ + NADH → Dimethylallyl diphosphate + H2O + NAD+  (cytosol)
   Genes: ECOLC_RS19470
   MetaNetX MNXR97524

14. Dimethylallyltranstransferase, EC 2.5.1.1
   Dimethylallyl diphosphate + Isopentenyl diphosphate → Geranyl diphosphate + Diphosphate  (cytosol)
   Genes: ECOLC_RS17260
   Rhea 22410, 22409; KEGG R01658; MetaNetX MNXR97512

15. Geranyltranstransferase, EC 2.5.1.10
   Geranyl diphosphate + Isopentenyl diphosphate → Farnesyl diphosphate + Diphosphate  (cytosol)
   Genes: ECOLC_RS17260
   Rhea 19361, 19364; KEGG R02003; MetaNetX MNXR99634

16. Heme O synthase, EC 2.5.1.-
   Farnesyl diphosphate + H2O + Protoheme → Heme O + Diphosphate  (cytosol)
   Genes: ECOLC_RS17225
   Rhea 28073, 28070; KEGG R07411; MetaNetX MNXR100596

17. Octaprenyl pyrophosphate synthase, EC 2.5.1.90
   Farnesyl diphosphate + 5 Isopentenyl diphosphate → All-trans-Octaprenyl diphosphate + 5 Diphosphate  (cytosol)
   Genes: ECOLC_RS02725
   Rhea 27801, 27799; KEGG R09248; MetaNetX MNXR102153

18. 1,4-dihydroxy-2-naphthoate octaprenyltransferase, EC 2.5.1.74
   1,4-Dihydroxy-2-naphthoate + H+ + All-trans-Octaprenyl diphosphate → 2-Demethylmenaquinol 8 + CO2 + Diphosphate  (cytosol)
   Genes: ECOLC_RS22030
   Rhea 30101, 30100; MetaNetX MNXR97408

19. S-adenosylmethione:2-demthylmenaquinole methyltransferase (menaquinone 8), EC 2.1.1.163
   2-Demethylmenaquinol 8 + S-Adenosyl-L-methionine → S-Adenosyl-L-homocysteine + H+ + Menaquinol 8  (cytosol)
   Genes: ECOLC_RS22520
   Rhea 30064, 30063; MetaNetX MNXR95819

20. Hydroxybenzoate octaprenyltransferase, EC 2.5.1.39
   4-Hydroxybenzoate + All-trans-Octaprenyl diphosphate → 3-Octaprenyl-4-hydroxybenzoate + Diphosphate  (cytosol)
   Genes: ECOLC_RS21435
   Rhea 27783, 27785; KEGG R05615; MetaNetX MNXR100566

21. Octaprenyl-hydroxybenzoate decarboxylase, EC 4.1.1.98
   3-Octaprenyl-4-hydroxybenzoate + H+ → 2-Octaprenylphenol + CO2  (cytosol)
   Genes: ECOLC_RS22480 and ECOLC_RS07205
   Rhea 27778, 27780; KEGG R04986; MetaNetX MNXR102201

22. 2-Octaprenylphenol hydroxylase (anaerobic)
   2-Octaprenylphenol + 2 ATP + 3 H2O + NAD+ → 2-Octaprenyl-6-hydroxyphenol + 2 ADP + 3 H+ + NADH + 2 Phosphate  (cytosol)
   MetaNetX MNXR102204

23. 2-octaprenyl-6-hydroxyphenol methylase, EC 2.1.1.222
   2-Octaprenyl-6-hydroxyphenol + S-Adenosyl-L-methionine → 2-Octaprenyl-6-methoxyphenol + S-Adenosyl-L-homocysteine + H+  (cytosol)
   Genes: ECOLC_RS07600
   Rhea 27772, 27773; KEGG R04988; MetaNetX MNXR102170

24. 2-octaprenyl-6-methoxyphenol hydroxylase (anaerobic)
   2-Octaprenyl-6-methoxyphenol + 2 ATP + 3 H2O + NAD+ → 2-Octaprenyl-6-methoxy-1,4-benzoquinol + 2 ADP + 3 H+ + NADH + 2 Phosphate  (cytosol)
   MetaNetX MNXR138672

25. 2-Octaprenyl-6-methoxy-benzoquinol methylase, EC 2.1.1.201
   2-Octaprenyl-6-methoxy-1,4-benzoquinol + S-Adenosyl-L-methionine → 2-Octaprenyl-3-methyl-6-methoxy- 1,4-benzoquinol + S-Adenosyl-L-homocysteine + H+  (cytosol)
   Genes: ECOLC_RS22520
   Rhea 27774, 27777; MetaNetX MNXR115030

26. 2-Octaprenyl-3-methyl-6-methoxy-1,4-benzoquinol hydroxylase (anaerobic)
   2-Octaprenyl-3-methyl-6-methoxy- 1,4-benzoquinol + 2 ATP + 3 H2O + NAD+ → 2-Octaprenyl-3-methyl-5-hydroxy-6-methoxy-1,4-benzoquinol + 2 ADP + 3 H+ + NADH + 2 Phosphate  (cytosol)
   MetaNetX MNXR138670

27. 3-Dimethylubiquinonol 3-methyltransferase, EC 2.1.1.64
   2-Octaprenyl-3-methyl-5-hydroxy-6-methoxy-1,4-benzoquinol + S-Adenosyl-L-methionine → S-Adenosyl-L-homocysteine + H+ + Ubiquinol-8  (cytosol)
   Genes: ECOLC_RS07600
   Rhea 28682, 28680; MetaNetX MNXR97527

28. 2-Octaprenyl-3-methyl-6-methoxy-1,4-benzoquinol hydroxylase
   2-Octaprenyl-3-methyl-6-methoxy- 1,4-benzoquinol + 0.5 O2 → 2-Octaprenyl-3-methyl-5-hydroxy-6-methoxy-1,4-benzoquinol  (cytosol)
   Genes: ubiF [ECOLC_RS16070]
   MetaNetX MNXR138669

29. 2-octaprenyl-6-methoxyphenol hydroxylase
   2-Octaprenyl-6-methoxyphenol + 0.5 O2 → 2-Octaprenyl-6-methoxy-1,4-benzoquinol  (cytosol)
   Genes: ECOLC_RS04270
   MetaNetX MNXR138671

30. 2-Octaprenylphenol hydroxylase
   2-Octaprenylphenol + 0.5 O2 → 2-Octaprenyl-6-hydroxyphenol  (cytosol)
   Genes: ubiB [ECOLC_RS22510]
   MetaNetX MNXR102203

31. Undecaprenyl diphosphate synthase, EC 2.5.1.31
   Farnesyl diphosphate + 8 Isopentenyl diphosphate → 8 Diphosphate + Undecaprenyl diphosphate  (cytosol)
   Genes: ECOLC_RS18735
   MetaNetX MNXR105043

32. Isopentenyl-diphosphate D-isomerase, EC 5.3.3.2
   Isopentenyl diphosphate ⇌ Dimethylallyl diphosphate  (cytosol)
   Genes: ECOLC_RS04360
   Rhea 23286, 23287; KEGG R01123; MetaNetX MNXR100796

33. 1-hydroxy-2-methyl-2-(E)-butenyl 4-diphosphate reductase (ipdp), EC 1.17.1.2
   1-hydroxy-2-methyl-2-(E)-butenyl 4-diphosphate + H+ + NADH → H2O + Isopentenyl diphosphate + NAD+  (cytosol)
   Genes: ECOLC_RS19470
   MetaNetX MNXR100874

34. 2C-methyl-D-erythritol 2,4 cyclodiphosphate dehydratase
   2-C-methyl-D-erythritol 2,4-cyclodiphosphate + 2 Flavodoxin reduced + H+ → 2 Flavodoxin semi oxidized + 1-hydroxy-2-methyl-2-(E)-butenyl 4-diphosphate + H2O  (cytosol)
   Genes: (ECOLC_RS04330 and ECOLC_RS06245) or (ECOLC_RS15970 and ECOLC_RS06245)
   MetaNetX MNXR101450

35. Pyridoxine 5'-phosphate synthase
   1-deoxy-D-xylulose 5-phosphate + NAD+ + O-Phospho-4-hydroxy-L-threonine → CO2 + 2 H2O + H+ + NADH + Pyridoxine 5'-phosphate + Phosphate  (cytosol)
   Genes: ECOLC_RS19340 and ECOLC_RS05985
   MetaNetX MNXR102439

36. Pyridoxine 5'-phosphate oxidase (anaerboic
   NAD+ + Pyridoxine 5'-phosphate → H+ + NADH + Pyridoxal 5'-phosphate  (cytosol)
   MetaNetX MNXR102437

37. D-alanine transaminase
   D-Alanine + Pyridoxal 5'-phosphate → Pyridoxamine 5'-phosphate + Pyruvate  (cytosol)
   Genes: ECOLC_RS06065 or ECOLC_RS14645
   Rhea 28565, 28562; KEGG R01147; MetaNetX MNXR95697

38. Hypothetical enyme, EC 3.1.3.74
   H2O + Pyridoxamine 5'-phosphate → Phosphate + Pyridoxamine  (cytosol)
   Rhea 25135, 25138; KEGG R02494; MetaNetX MNXR100763

39. Pyridoxamine kinase, EC 2.7.1.35
   ATP + Pyridoxamine → ADP + H+ + Pyridoxamine 5'-phosphate  (cytosol)
   Genes: pdxK [ECOLC_RS06755]
   Rhea 25104, 25106; KEGG R02493; MetaNetX MNXR103357

40. Pyridoxamine 5'-phosphate oxidase, EC 1.4.3.5
   H2O + O2 + Pyridoxamine 5'-phosphate → Hydrogen peroxide + Ammonium + Pyridoxal 5'-phosphate  (cytosol)
   Genes: ECOLC_RS10700
   Rhea 15818, 15819; KEGG R00277; MetaNetX MNXR103355

41. Alanine transaminase
   L-Alanine + Pyridoxal 5'-phosphate → Pyridoxamine 5'-phosphate + Pyruvate  (cytosol)
   Genes: ECOLC_RS14645 or ECOLC_RS06065
   Rhea 30025, 30026; MetaNetX MNXR95699

42. Pyridoxal 5-phosphate phosphatase, EC 3.1.3.74
   H2O + Pyridoxal 5'-phosphate → Phosphate + Pyridoxal  (cytosol)
   Genes: ECOLC_RS17035 or ECOLC_RS22555 or ECOLC_RS15525
   Rhea 20536, 20535; KEGG R00173; MetaNetX MNXR103368

43. Pyridoxal kinase, EC 2.7.1.35
   ATP + Pyridoxal → ADP + H+ + Pyridoxal 5'-phosphate  (cytosol)
   Genes: ECOLC_RS10710 or pdxK [ECOLC_RS06755]
   Rhea 10225, 10227; KEGG R00174; MetaNetX MNXR103361

44. Pyridoxine 5-phosphate phosphatase, EC 3.1.3.74
   H2O + Pyridoxine 5'-phosphate → Phosphate + Pyridoxine  (cytosol)
   Genes: ECOLC_RS15525
   Rhea 25114, 25113; KEGG R01911; MetaNetX MNXR102440

45. Pyridoxine kinase, EC 2.7.1.35
   ATP + Pyridoxine → ADP + H+ + Pyridoxine 5'-phosphate  (cytosol)
   Genes: pdxK [ECOLC_RS06755]
   Rhea 25111, 25110; KEGG R01909; MetaNetX MNXR103362

46. Pyridoxine 5'-phosphate oxidase, EC 1.4.3.5
   O2 + Pyridoxine 5'-phosphate → Hydrogen peroxide + Pyridoxal 5'-phosphate  (cytosol)
   Genes: ECOLC_RS10700
   Rhea 15151, 15149; KEGG R00278; MetaNetX MNXR102438

47. Thiazole phosphate synthesis
   ATP + Dehydroglycine + 1-deoxy-D-xylulose 5-phosphate + H+ + IscS with bound sulfur + NADPH → 4-Methyl-5-(2-phosphoethyl)-thiazole + AMP + CO2 + 2 H2O + IscS sulfur acceptor protein + NADP+ + Diphosphate  (cytosol)
   Genes: ECOLC_RS06170 and ECOLC_RS21690 and ECOLC_RS21705 and ECOLC_RS17250 and ThiS [thiS]
   MetaNetX MNXR104861

48. Thiamine-phosphate diphosphorylase, EC 2.5.1.3
   2-Methyl-4-amino-5-hydroxymethylpyrimidine diphosphate + 4-Methyl-5-(2-phosphoethyl)-thiazole + H+ → Diphosphate + Thiamin monophosphate  (cytosol)
   Genes: ECOLC_RS21685
   Rhea 22328, 22329; KEGG R03223; MetaNetX MNXR104908

49. Thiamine-phosphate kinase, EC 2.7.4.16
   ATP + Thiamin monophosphate → ADP + Thiamine diphosphate  (cytosol)
   Genes: ECOLC_RS17280
   Rhea 15913, 15916; KEGG R00617; MetaNetX MNXR104907

50. Thiamin pyrophosphatase, EC 3.6.1.-, 3.6.1.15
   H2O + Thiamine diphosphate → H+ + Phosphate + Thiamin monophosphate  (cytosol)
   Genes: ECOLC_RS13255
   Rhea 27998, 28000; KEGG R00615; MetaNetX MNXR104756

51. ThDP adenylyl transferase, EC 2.7.7
   ADP + H+ + Thiamine diphosphate → Adenosine thiamine triphosphate + Phosphate  (cytosol)
   Rhea 35246, 35244; MetaNetX MNXR105006

52. 2-oxoglutarate decarboxylase, EC 4.1.1.71
   2-Oxoglutarate + H+ + Thiamine diphosphate → CO2 + Succinate semialdehyde-thiamin diphosphate anion  (cytosol)
   Genes: ECOLC_RS07425
   MetaNetX MNXR102244

53. 2-succinyl-6-hydroxy-2,4-cyclohexadiene 1-carboxylate synthase
   Isochorismate + Succinate semialdehyde-thiamin diphosphate anion → 2-Succinyl-6-hydroxy-2,4-cyclohexadiene-1-carboxylate + Pyruvate + Thiamine diphosphate  (cytosol)
   Genes: ECOLC_RS07425
   MetaNetX MNXR134497

54. O-succinylbenzoate-CoA synthase, EC 4.2.1.113
   2-Succinyl-6-hydroxy-2,4-cyclohexadiene-1-carboxylate → H2O + O-Succinylbenzoate  (cytosol)
   Genes: ECOLC_RS07440
   Rhea 10196, 10199; KEGG R04031; MetaNetX MNXR108605

55. O-succinylbenzoate-CoA ligase, EC 6.2.1.26
   ATP + CoA + O-Succinylbenzoate → AMP + Diphosphate + O-Succinylbenzoyl-CoA  (cytosol)
   Genes: ECOLC_RS07445
   Rhea 17012, 17011; KEGG R04030; MetaNetX MNXR104612

56. 1,4-dihydroxy-2-napthoyl-CoA synthase
   H+ + O-Succinylbenzoyl-CoA → 1,4-dihydroxy-2-napthoyl-CoA + H2O  (cytosol)
   Genes: ECOLC_RS07435
   MetaNetX MNXR97412

57. 1,4-dihydroxy-2-napthoyl-CoA thioesterase
   1,4-dihydroxy-2-napthoyl-CoA + H2O → CoA + 1,4-Dihydroxy-2-naphthoate + H+  (cytosol)
   Genes: ECOLC_RS15680
   MetaNetX MNXR97413

58. Naphthoate synthase, EC 4.1.3.36
   O-Succinylbenzoyl-CoA → CoA + 1,4-Dihydroxy-2-naphthoate  (cytosol)
   Genes: ECOLC_RS07435
   Rhea 15526, 15528; KEGG R04150; MetaNetX MNXR102012

59. ISC Cysteine desulfuration
   L-Cysteine + IscS sulfur acceptor protein → L-Alanine + IscS with bound sulfur  (cytosol)
   Genes: ECOLC_RS06170
   MetaNetX MNXR100790

60. 8-amino-7-oxononanoate synthase, EC 2.3.1.47
   L-Alanine + Pimeloyl-[acyl-carrier protein] → 8-Amino-7-oxononanoate + Acyl carrier protein + CO2  (cytosol)
   Genes: ECOLC_RS15380
   KEGG R10124; MetaNetX MNXR95855

61. Adenosylmethionine-8-amino-7-oxononanoate transaminase, EC 2.6.1.62
   8-Amino-7-oxononanoate + S-Adenosyl-L-methionine ⇌ S-Adenosyl-4-methylthio-2-oxobutanoate + 7,8-Diaminononanoate  (cytosol)
   Genes: ECOLC_RS15390
   Rhea 16863, 16861; KEGG R03231; MetaNetX MNXR95806

62. Dethiobiotin synthase, EC 6.3.3.3
   ATP + CO2 + 7,8-Diaminononanoate → ADP + Dethiobiotin + 3 H+ + Phosphate  (cytosol)
   Genes: ECOLC_RS15370
   Rhea 15807, 15808; KEGG R03182; MetaNetX MNXR97180

63. Biotin synthase
   [2Fe-2S] iron-sulfur cluster + S-Adenosyl-L-methionine + Dethiobiotin → [2Fe-1S] desulfurated iron-sulfur cluster + Biotin + 5'-Deoxyadenosine + H+ + L-Methionine  (cytosol)
   Genes: ECOLC_RS15385
   MetaNetX MNXR96344

64. ISC [2Fe-2S] regeneration
   [2Fe-1S] desulfurated iron-sulfur cluster + IscS with bound sulfur + IscU scaffold protein → 4 H+ + IscS sulfur acceptor protein + IscU with bound [2Fe-2S] cluster  (cytosol)
   Genes: ECOLC_RS06170 and ECOLC_RS06175
   MetaNetX MNXR100766

65. ISC [2Fe-2S] Synthesis II
   FADH2 + 2 Fe2+ + 2 IscS with bound sulfur + IscU with bound [2Fe-2S] cluster → FAD + 6 H+ + 2 IscS sulfur acceptor protein + IscU with two bound [2Fe-2S] clusters  (cytosol)
   Genes: ECOLC_RS22650 and ECOLC_RS06170 and ECOLC_RS06175
   MetaNetX MNXR100768

66. ISC [4Fe-4S] Reduction
   FADH2 + 2 H+ + IscU with two bound [2Fe-2S] clusters → FAD + IscU with bound [4Fe-4S] cluster  (cytosol)
   Genes: ECOLC_RS06175
   MetaNetX MNXR100770

67. ISC [4Fe-4S] Transfer
   4 H+ + IscU with bound [4Fe-4S] cluster → [4Fe-4S] iron-sulfur cluster + IscU scaffold protein  (cytosol)
   Genes: ECOLC_RS06180 and ECOLC_RS06175
   MetaNetX MNXR100771

68. Iron-sulfur cluster damage (peroxide, spontaneous)
   2 [4Fe-4S] iron-sulfur cluster + Hydrogen peroxide + 2 H+ → 2 [3Fe-4S] damaged iron-sulfur cluster + 2 Iron (Fe3+) + 2 H2O  (cytosol)
   Genes: none (spontaneous)
   MetaNetX MNXR99585

69. Iron-sulfur cluster repair
   [3Fe-4S] damaged iron-sulfur cluster + Fe2+ → [4Fe-4S] iron-sulfur cluster  (cytosol)
   Genes: ECOLC_RS20420
   MetaNetX MNXR99587

70. Iron-sulfur cluster damage (nitrous oxide, spontaneous)
   2 [4Fe-4S] iron-sulfur cluster + 2 H+ + 2 Nitric oxide → 2 [3Fe-4S] damaged iron-sulfur cluster + 2 Iron (Fe3+) + H2O + Nitrous oxide  (cytosol)
   Genes: none (spontaneous)
   MetaNetX MNXR99586

71. Fe(III) reduction
   FADH2 + 2 Iron (Fe3+) → FAD + 2 Fe2+ + 2 H+  (cytosol)
   Genes: ECOLC_RS22475
   Rhea 30155, 30157; MetaNetX MNXR99524

72. Ferrochelatase, EC 4.99.1.1
   Fe2+ + Protoporphyrin → 2 H+ + Protoheme  (cytosol)
   Genes: ECOLC_RS16890
   Rhea 22585, 22586; KEGG R00310; MetaNetX MNXR99471

73. ISC [2Fe-2S] Synthesis
   FADH2 + 2 Fe2+ + 2 IscS with bound sulfur + IscU scaffold protein → FAD + 6 H+ + 2 IscS sulfur acceptor protein + IscU with bound [2Fe-2S] cluster  (cytosol)
   Genes: ECOLC_RS22650 and ECOLC_RS06170 and ECOLC_RS06175
   MetaNetX MNXR100767

74. ISC [2Fe-2S] Transfer
   4 H+ + IscU with bound [2Fe-2S] cluster → [2Fe-2S] iron-sulfur cluster + IscU scaffold protein  (cytosol)
   Genes: ECOLC_RS06180 and ECOLC_RS06175
   MetaNetX MNXR100769

75. SUF [2Fe-2S] Synthesis
   ATP + FADH2 + 2 Fe2+ + H2O + SufBCD scaffold complex + 2 SufSE with bound sulfur → ADP + FAD + 7 H+ + Phosphate + SufBCD with bound [2Fe-2S] cluster + 2 SufSE sulfur acceptor complex  (cytosol)
   Genes: ECOLC_RS22650 and ECOLC_RS10470 and ECOLC_RS10475 and ECOLC_RS10480 and ECOLC_RS10490 and ECOLC_RS10485
   MetaNetX MNXR104150

76. SUF [2Fe-2S] Synthesis II
   ATP + FADH2 + 2 Fe2+ + H2O + SufBCD with bound [2Fe-2S] cluster + 2 SufSE with bound sulfur → ADP + FAD + 7 H+ + Phosphate + SufBCD with two bound [2Fe-2S] clusters + 2 SufSE sulfur acceptor complex  (cytosol)
   Genes: ECOLC_RS22650 and ECOLC_RS10470 and ECOLC_RS10475 and ECOLC_RS10480 and ECOLC_RS10490 and ECOLC_RS10485
   MetaNetX MNXR104151

77. SUF [4Fe-4S] Reduction
   FADH2 + 2 H+ + SufBCD with two bound [2Fe-2S] clusters → FAD + SufBCD with bound [4Fe-4S] cluster  (cytosol)
   Genes: ECOLC_RS10470 and ECOLC_RS10475 and ECOLC_RS10480
   MetaNetX MNXR104171

78. SUF [4Fe-4S] Transfer
   4 H+ + SufBCD with bound [4Fe-4S] cluster → [4Fe-4S] iron-sulfur cluster + SufBCD scaffold complex  (cytosol)
   Genes: ECOLC_RS10465 and ECOLC_RS10470 and ECOLC_RS10475 and ECOLC_RS10480
   MetaNetX MNXR104172

79. Lipoate synthase
   [4Fe-4S] iron-sulfur cluster + 2 S-Adenosyl-L-methionine + H+ + NAD+ + Octanoate (protein bound) → [2Fe-2S] iron-sulfur cluster + 2 5'-Deoxyadenosine + 2 Fe2+ + Lipoate (protein bound) + 2 L-Methionine + NADH  (cytosol)
   Genes: ECOLC_RS16245
   MetaNetX MNXR101090

80. 5'-deoxyadenosine nuclosidase
   5'-Deoxyadenosine + H2O → 5'-deoxyribose + Adenine  (cytosol)
   Genes: ECOLC_RS18805
   Rhea 29862, 29860; MetaNetX MNXR95069

81. Sirohydrochlorin ferrochelatase, EC 4.99.1.4
   Fe2+ + Sirohydrochlorin → 3 H+ + Siroheme  (cytosol)
   Genes: ECOLC_RS01825
   Rhea 24360, 24361; KEGG R02864; MetaNetX MNXR104375

82. SUF [2Fe-2S] regeneration
   [2Fe-1S] desulfurated iron-sulfur cluster + ATP + H2O + SufBCD scaffold complex + SufSE with bound sulfur → ADP + 5 H+ + Phosphate + SufBCD with bound [2Fe-2S] cluster + SufSE sulfur acceptor complex  (cytosol)
   Genes: ECOLC_RS10470 and ECOLC_RS10475 and ECOLC_RS10480 and ECOLC_RS10490 and ECOLC_RS10485
   MetaNetX MNXR104149

83. SUF [2Fe-2S] Transfer
   4 H+ + SufBCD with bound [2Fe-2S] cluster → [2Fe-2S] iron-sulfur cluster + SufBCD scaffold complex  (cytosol)
   Genes: ECOLC_RS10465 and ECOLC_RS10470 and ECOLC_RS10475 and ECOLC_RS10480
   MetaNetX MNXR104152

84. SUF Cysteine desulfuration
   L-Cysteine + SufSE sulfur acceptor complex → L-Alanine + SufSE with bound sulfur  (cytosol)
   Genes: ECOLC_RS10490 and ECOLC_RS10485
   MetaNetX MNXR104298

85. 8-amino-7-oxononanoate synthase, EC 2.3.1.47
   L-Alanine + H+ + Pimeloyl-CoA ⇌ 8-Amino-7-oxononanoate + CO2 + CoA  (cytosol)
   Genes: ECOLC_RS15380
   Rhea 20713, 20715; KEGG R03210; MetaNetX MNXR95854

86. Biotin synthase, EC 2.8.1.6
   S-Adenosyl-L-methionine + Dethiobiotin + Sulfur → Biotin + 5'-Deoxyadenosine + H+ + L-Methionine  (cytosol)
   Genes: ECOLC_RS15385
   MetaNetX MNXR138149

87. MoaD sulfuration (nadh, assumed)
   IscS with bound sulfur + MoaD Protein with bound AMP + NADH → AMP + IscS sulfur acceptor protein + MoaD Protein with thiocarboxylate + NAD+  (cytosol)
   Genes: ECOLC_RS06170 and moaD [ECOLC_RS15335]
   MetaNetX MNXR101682

88. Molybdopterin synthase
   Cyclic pyranopterin monophosphate + Copper + 2 MoaD Protein with thiocarboxylate → 5 H+ + 2 MoaD Protein with carboxylate + Molybdopterin  (cytosol)
   Genes: moaD [ECOLC_RS15335] and moaE [ECOLC_RS15330]
   MetaNetX MNXR143253

89. Molybdopterin synthase sulfurylase
   ATP + H+ + MoaD Protein with carboxylate → MoaD Protein with bound AMP + Diphosphate  (cytosol)
   Genes: ECOLC_RS15115
   MetaNetX MNXR101736

90. Molybdopterin adenylyltransferase, EC 2.7.7.75
   ATP + H+ + Molybdopterin → Adenylated molybdopterin + Diphosphate  (cytosol)
   Genes: ECOLC_RS19575
   Rhea 31333, 31334; KEGG R09726; MetaNetX MNXR101730

91. Bis-molybdenum cofactor synthase
   Molybdenum cofactor + Adenylated molybdopterin → AMP + Bis-molybdenum cofactor + Copper  (cytosol)
   Genes: ECOLC_RS15110
   MetaNetX MNXR138144

92. Bis-molybdopterin guanine dinucleotide synthase (single GDP)
   Bis-molybdenum cofactor + GTP + H+ → Bis-molybdopterin mono-guanine dinucleotide + Diphosphate  (cytosol)
   Genes: mobA [ECOLC_RS22410] or (mobA [ECOLC_RS22410] and ECOLC_RS22415)
   MetaNetX MNXR96315

93. Bis-molybdopterin guanine dinucleotide synthase
   Bis-molybdopterin mono-guanine dinucleotide + GTP + H+ → Bis-molybdopterin guanine dinucleotide + Diphosphate  (cytosol)
   Genes: mobA [ECOLC_RS22410] or (mobA [ECOLC_RS22410] and ECOLC_RS22415)
   MetaNetX MNXR96316

94. Tungsten bispterin cofactor synthase
   Adenylated molybdopterin + Tungsten binding cofactor → AMP + Tungsten bispterin cofactor + Copper  (cytosol)
   Genes: ECOLC_RS15110
   MetaNetX MNXR138151

95. Tungsten bispterin guanine dinucleotide synthase (single GDP)
   Tungsten bispterin cofactor + GTP + H+ → Tungsten bispterin cofactor mono-guanine dinucleotide + Diphosphate  (cytosol)
   Genes: mobA [ECOLC_RS22410] or (mobA [ECOLC_RS22410] and ECOLC_RS22415)
   MetaNetX MNXR96356

96. Tungsten bispterin guanine dinucleotide synthase
   Tungsten bispterin cofactor mono-guanine dinucleotide + GTP + H+ → Tungsten bispterin cofactor guanine dinucleotide + Diphosphate  (cytosol)
   Genes: mobA [ECOLC_RS22410] or (mobA [ECOLC_RS22410] and ECOLC_RS22415)
   MetaNetX MNXR96357

97. Molybdenum cofactor synthase
   2 H+ + Molybdate + Adenylated molybdopterin → AMP + Copper + H2O + Molybdenum cofactor  (cytosol)
   Genes: ECOLC_RS15110
   MetaNetX MNXR138626

98. Molybdopterin guanine dinucleotide synthase
   GTP + H+ + Molybdenum cofactor → Molybdopterin guanine dinucleotide + Diphosphate  (cytosol)
   Genes: mobA [ECOLC_RS22410] or (mobA [ECOLC_RS22410] and ECOLC_RS22415)
   MetaNetX MNXR138629

99. Molybdopterin cytidine dinucleotide synthase
   CTP + H+ + Molybdenum cofactor → Molybdopterin cytosine dinucleotide + Diphosphate  (cytosol)
   Genes: ECOLC_RS04425
   MetaNetX MNXR138625

100. Tungsten pterin cofactor synthase
   2 H+ + Adenylated molybdopterin + Tungstate → AMP + Copper + H2O + Tungsten binding cofactor  (cytosol)
   Genes: ECOLC_RS15110
   MetaNetX MNXR138920

101. Thiazole phosphate synthesis
   ATP + L-Cysteine + 1-deoxy-D-xylulose 5-phosphate + L-Tyrosine → 4-Hydroxy-benzyl alcohol + 4-Methyl-5-(2-phosphoethyl)-thiazole + L-Alanine + AMP + CO2 + H2O + H+ + Diphosphate  (cytosol)
   Genes: ECOLC_RS06170 and ECOLC_RS21690 and (ECOLC_RS21705 and ECOLC_RS21700) and ECOLC_RS17250 and ThiS [thiS]
   MetaNetX MNXR104858

102. Gamma-glutamylcysteine synthetase, EC 6.3.2.2
   ATP + L-Cysteine + L-Glutamate → ADP + Gamma-L-Glutamyl-L-cysteine + H+ + Phosphate  (cytosol)
   Genes: ECOLC_RS05455
   Rhea 13285, 13287; KEGG R00894; MetaNetX MNXR100074

103. Glutathione synthetase, EC 6.3.2.3
   ATP + Gamma-L-Glutamyl-L-cysteine + Glycine → ADP + Reduced glutathione + H+ + Phosphate  (cytosol)
   Genes: ECOLC_RS04080
   Rhea 13558, 13557; KEGG R00497; MetaNetX MNXR100450

104. Formaldehyde glutathione ligase (spontaneous), EC 4.4.1.22
   Formaldehyde + Reduced glutathione ⇌ Hydroxymethylglutathione  (cytosol)
   Genes: none (spontaneous)
   Rhea 22488, 22490; KEGG R06982; MetaNetX MNXR99239

105. Formaldehyde dehydrogenase, EC 1.1.1.284
   Hydroxymethylglutathione + NAD+ ⇌ S-Formylglutathione + H+ + NADH  (cytosol)
   Genes: ECOLC_RS17565
   Rhea 19985, 19987; KEGG R06983; MetaNetX MNXR99237

106. S-Formylglutathione hydralase, EC 3.1.2.12
   S-Formylglutathione + H2O → Formate + Reduced glutathione + H+  (cytosol)
   Genes: ECOLC_RS07995 or ECOLC_RS17570
   Rhea 14963, 14964; KEGG R00527; MetaNetX MNXR104357

107. Glutathione oxidoreductase, EC 1.8.1.7
   Oxidized glutathione + H+ + NADPH ⇌ 2 Reduced glutathione + NADP+  (cytosol)
   Genes: ECOLC_RS01145
   Rhea 11740, 11743; KEGG R00115; MetaNetX MNXR100098

108. Glutamyl-tRNA synthetase, EC 6.1.1.17, 6.1.1.24
   ATP + L-Glutamate + TRNA (Glu) → AMP + L-Glutamyl-tRNA(Glu) + Diphosphate  (cytosol)
   Genes: ECOLC_RS06835
   KEGG R05578; MetaNetX MNXR100295

109. Glutamyl-tRNA reductase, EC 1.2.1.70
   L-Glutamyl-tRNA(Glu) + H+ + NADPH → L-Glutamate 1-semialdehyde + NADP+ + TRNA (Glu)  (cytosol)
   Genes: ECOLC_RS12955
   KEGG R04109; MetaNetX MNXR100294

110. Glutamate-1-semialdehyde aminotransferase, EC 5.4.3.8
   L-Glutamate 1-semialdehyde ⇌ 5-Amino-4-oxopentanoate  (cytosol)
   Genes: ECOLC_RS18830
   Rhea 14265, 14267; KEGG R02272; MetaNetX MNXR99850

111. Porphobilinogen synthase, EC 4.2.1.24
   2 5-Amino-4-oxopentanoate → 2 H2O + H+ + Porphobilinogen  (cytosol)
   Genes: ECOLC_RS17515
   Rhea 24064, 24066; KEGG R00036; MetaNetX MNXR103095

Subsystem: Cofactor and Prosthetic Group Biosynthesis